CDP-diacylglycerol biosynthesis I

Organism: Arabidopsis thaliana
Source: AraCyc 15.0

Identifier: PWY-5667
Synonyms: CDP-diacylglycerol biosynthesis
Pathway class: CDP-diacylglycerol Biosynthesis
Part of: phosphatidylglycerol biosynthesis II (non-plastidic)
Linked pathways: glycerone phosphate -> glycolysis IV (plant cytosol); a CDP-diacylglycerol -> cardiolipin biosynthesis II
Evidence: experimental

Summary:
Phospholipids are important membrane components. Most of the phospholipids belong to the category of phosphoglycerides. The simplest phosphoglycerides, which are known as phosphatidates, are composed of a glycerol molecule attached to two fatty acids and one phosphate group. The carboxyl group of each fatty acid is esterified to the hydroxyl groups on carbon-1 and carbon-2 of the glycerol molecule, while the phosphate group is attached to carbon-3 by an ester link. Phosphatidates are precursors for many phosphoglycerides found in animals, plants and yeast, including a phosphatidylinositol, a 3-O-sn-phosphatidyl-L-serine, an L-1-phosphatidylethanolamine, and a cardiolipin.

As part of the synthesis of these phosphoglycerides, either the phosphatidate or the modifying compound need to be activated by CTP. In some cases, the modifying compound is activated, as in the case of choline and ethanolamine, which form CDP-choline and CDP-ethanolamine, respectively. However, in the case of other compounds, such as L-serine and myo-inositol, the phosphatidate is activated first, forming a CDP-diacylglycerol, which then reacts with the modifying compound to form the phosphoglyceride.

In plants, this pathway is found in the cytosol. A variant pathway, CDP-diacylglycerol biosynthesis II operates in the plastid and provides the primary source of phosphatidyl glycerol in the plastids.

More information can be found in superpathway of phospholipid biosynthesis II (plants).

Reactions in order:
1. glycerone phosphate + NAD(P)H + H+ => sn-glycerol 3-phosphate + NAD(P)+ (EC 1.1.1.94; GLYC3PDEHYDROGBIOSYN-RXN)
   enzyme: glycerol-3-phosphate dehydrogenase (NAD(P)+), encoded by GPDHp (AT5G40610.1); located in chloroplast; evidence: experimental
2. a long-chain acyl-CoA + sn-glycerol 3-phosphate => a 1-acyl-sn-glycerol 3-phosphate + coenzyme A (EC 2.3.1.15; RXN-1381)
   enzyme: acyl-CoA:sn-glycerol-3-phosphate 1-O-acyltransferase, encoded by AT3G11325.2, AT1G02390.1, AT4G01950.2; evidence: computational
   enzyme: glycerol-3-phosphate O-acyltransferase, encoded by GPAT9 (AT5G60620); evidence: computational
   enzyme: glycerol-3-phosphate O-acyltransferase, encoded by GPAT6 (AT2G38110.1), GPAT4 (AT1G01610.1), AT5G06090.1, AT3G11430.1; evidence: experimental, PMID 12897259
   enzyme: glycerol-3-phosphate acyltransferase, encoded by GPAT2 (At1g02390); evidence: computational
   enzyme: glycerol-3-phosphate O-acyltransferase, encoded by GPAT8 (AT4G00400.1); evidence: author statement, experimental, PMID 17991776
   enzyme: glycerol-3-phosphate O-acyltransferase, encoded by GPAT1 (AT1G06520.1); located in mitochondrion, endoplasmic reticulum membrane; evidence: experimental, PMID 12897259
   enzyme: glycerol-3-phosphate O-acyltransferase, encoded by ATS1 (AT1G32200.1); located in chloroplast stroma
3. a long-chain acyl-CoA + a 1-acyl-sn-glycerol 3-phosphate => a 1,2-diacyl-sn-glycerol 3-phosphate + coenzyme A (EC 2.3.1.51; RXN-1623)
   enzyme: 1-acylglycerol-3-phosphate O-acyltransferase, encoded by AT3G57650.1, AT1G51260.1; evidence: computational, experimental, PMID 15772283
   enzyme: 1-acylglycerol-3-phosphate O-acyltransferase, encoded by AT3G18850.1, AT4G24160.1, AT1G75020.1; evidence: computational
   enzyme: 1-acylglycerol-3-phosphate O-acyltransferase, encoded by ATS2 (AT4G30580.1); evidence: experimental, PMID 15169931
   enzyme: acyl-CoA:1-acyl-sn-glycerol-3-phosphate 2-O-acyltransferase, encoded by AT1G64670.2; evidence: computational
4. CTP + a 1,2-diacyl-sn-glycerol 3-phosphate + H+ => a CDP-diacylglycerol + diphosphate (EC 2.7.7.41; CDPDIGLYSYN-RXN)
   enzyme: CDP-diacylglycerol synthase, encoded by CDS1 (AT1G62430.1); evidence: experimental, PMID 9085581
   enzyme: phosphatidate cytidylyltransferase, encoded by CDS3 (AT4G26770.1), CDS2 (AT4G22340.3); evidence: computational, experimental, PMID 20442275
   enzyme: phosphatidate cytidylyltransferase, encoded by CDS4 (AT2G45150.1), CDS5 (AT3G60620.1); located in plastid membrane, plastid; evidence: computational, experimental, PMID 20442275
   enzyme: phosphatidate cytidylyltransferase, encoded by AT3G47630.2; evidence: computational

Genes (25): GPDHp, AT3G11325, GPAT9, GPAT2, GPAT6, GPAT8, GPAT4, GPAT1, GPAT7, GPAT5, GPAT3, ATS1, LPAT2, LPAT5, ATS2, AT4G24160, LPAT3, LPAT4, BDG1, CDS1, AT4G26770, CDS4, CDS5, AT3G47630, CDS2
